inosine monophosphate dehydrogenase 2
Class: enzyme
Family: Nucleoside synthesis and metabolism; Oxidoreductases
Genes: human IMPDH2; mouse Impdh2; rat Impdh2

Ligands:
Approved drug: mycophenolate mofetil (inhibitor, inhibition; human; See Inhibitor Comment below)
Approved drug: mycophenolic acid (inhibitor, inhibition; pIC50 7.7; human; PMID 1967654)
Approved drug: ribavirin (inhibitor, inhibition; pIC50 5.6-6.0; human; PMID 22555152)
Approved drug: thioguanine (inhibitor, inhibition; human; PMID 18609073, 14529546)
merimepodib (inhibitor, inhibition; pIC50 8.0; human; PMID 12014950)